Complex: Caveolar macromolecular signaling complex, using anti-Cav-3
Species: Mus musculus
Database: CORUM
Description: The authors didn't differentiate between the different types of adenylate cyclases, Adcy8 was chosen due to its molecular weight, complex isolated from ventricular myocytes.
Functions: G-protein coupled receptor signaling pathway; striated muscle contraction; plasma membrane
Cell line: heart muscle
Purification: anti bait coimmunoprecipitation
Reference: PMID 16648270

Subunits (8):
- Adcy8 (adenylate cyclase 8): Adenylate cyclase type 8
- Cav3 (caveolin 3): Caveolin-3
- Adrb2 (adrenergic receptor, beta 2): Beta-2 adrenergic receptor
- Gnai1 (G protein subunit alpha i1): G protein alpha i1 subunit
- Ppp2r1a (protein phosphatase 2, regulatory subunit A, alpha): Serine/threonine-protein phosphatase 2A 65 kDa regulatory subunit A alpha isoform
- Cacna1c (calcium channel, voltage-dependent, L type, alpha 1C subunit): Voltage-dependent L-type calcium channel subunit alpha-1C
- Gnas (GNAS complex locus): Guanine nucleotide-binding protein G
- Prkar2b (protein kinase, cAMP dependent regulatory, type II beta): cAMP-dependent protein kinase type II-beta regulatory subunit
